Type: phenotype
Organism: Homo sapiens

Curated causal relations that act on it:
MC1R (Melanocyte-stimulating hormone receptor) up-regulates [this phenotype] (indirect).
  Evidence (PMID 19656324; Homo sapiens): Alpha-melanocyte stimulating hormone (alpha-MSH) binds to melanocortin-1 receptor (MC1R) on melanocytes to stimulate [this phenotype] and modulate various cutaneous inflammatory responses.

Regulated entity: Pigmentation
Identifier: SIGNOR-PH70